A glycan

Properties:
  Mass: 1055 (Asn)
  Composition: (GlcNAc)2 (Man)4 (Asn)1

The glycan described above: (GlcNAc)2 (Man)4 (Asn)1
KEGG glycan G10659

Cross-references:
  CCSD
  :
  1197
  1198
  1200
  2727
  2728
  7520
  7521
  7522
  11546
  13304
  25612
  29584
  41481
  GlyTouCan:
  G94106MV
  JCGGDB:
  JCGG-STR014318

References:
  van Pouderoyen G et al. Structural insights into the processivity of endopolygalacturonase I from Aspergillus niger. FEBS Lett 554:462-6 (2003) PMID:14623112
